Pathway: S-adenosyl-L-methionine biosynthesis
Organism: Prochlorococcus marinus (strain MIT 9215)

Class: Amino-acid biosynthesis

Sub-pathway: S-adenosyl-L-methionine from L-methionine
Step 1 of 1: S-adenosylmethionine synthase, gene metK (P9215_03361), UniProt A8G2X2, EC 2.5.1.6
  L-methionine + ATP + H2O = S-adenosyl-L-methionine + phosphate + diphosphate [RHEA:21080]
  Cofactors: Mg(2+), K(+)
  Location: Cytoplasm
  Evidence for the pathway: by sequence model
